Drug group: Naperiglipron
KEGG drug group DG03364

Class:
- Antidiabetic agent
- DG02044  Hypoglycemic agent
- DG01493  GLP-1 receptor agonist

Members:
- D13181  Naperiglipron (USAN)
- D13182  Naperiglipron erbumine (USAN)
